Kinetic measurements of one enzymatic reaction
Encephalitozoon cuniculi: mRNA (guanine-N7-)-methyltransferase (EC 2.1.1.56), ABD1 (Q8SR66). Source: Encephalitozoon cuniculi mRNA cap (guanine N-7) methyltransferase: methyl acceptor specificity, inhibition BY S-adenosylmethionine analogs, and structure-guided mutational analysis (PMID 15760890).
  - forward direction; rate law Michaelis-Menten; recombinant; pH 7.5, 37 °C; concentration(S-Adenosyl-L-methionine) 5.4e-06 M, Km(GDP) 0.0024 M, concentration(unknown compound) 2.5e-06 M

Reaction: S-Adenosyl-L-methionine + GDP <-> S-Adenosyl-L-homocysteine + m7GDP (SABIO-RK)